matrix metalloproteinase-27
KEGG ortholog K08005
Symbol: MMP27
EC: 3.4.24.-

## Functional classification
- KEGG Orthology (KO) > Brite Hierarchies > Protein families: metabolism > Peptidases and inhibitors
- Peptidases and inhibitors > Metallo peptidases > Family M10

## Genes in model organisms
- Homo sapiens (human): MMP27
- Mus musculus (house mouse): Mmp27
- Rattus norvegicus (rat): Mmp27

## References
- Amalinei C et al. Biology of metalloproteinases. Rom J Morphol Embryol 48:323-34 (2007) PMID:18060181
- Cominelli A et al. A unique C-terminal domain allows retention of matrix metalloproteinase-27 in the endoplasmic reticulum. Traffic 15:401-17 (2014) PMID:24548619
